Equation: cholest-4-en-3-one + 6 reduced [2Fe-2S]-[ferredoxin] + 3 O2 + 5 H(+) = (25S)-3-oxocholest-4-en-26-oate + 6 oxidized [2Fe-2S]-[ferredoxin] + 4 H2O
Left side:
- cholest-4-en-3-one: CHEBI:16175; formula C27H44O, charge 0; SMILES CC(C)CCC[C@@H](C)[C@H]1CC[C@H]2[C@@H]3CCC4=CC(=O)CC[C@]4(C)[C@H]3CC[C@]12C
- 6 x reduced [2Fe-2S]-[ferredoxin]: GENERIC:10001; reactive part [2Fe-2S](1+) (CHEBI:33738)
- 3 x O2 [dioxygen]: CHEBI:15379; formula O2, charge 0; SMILES O=O
- 5 x H(+) [hydron]: CHEBI:15378; formula H, charge 1; SMILES [H+]
Right side:
- (25S)-3-oxocholest-4-en-26-oate [(25S)-Δ4-dafachronate]: CHEBI:71541; formula C27H41O3, charge -1; SMILES C[C@H](CCC[C@H](C)C(=O)[O-])[C@H]1CC[C@H]2[C@@H]3CCC4=CC(=O)CC[C@]4(C)[C@H]3CC[C@]12C
- 6 x oxidized [2Fe-2S]-[ferredoxin]: GENERIC:10000; reactive part [2Fe-2S](2+) (CHEBI:33737)
- 4 x H2O [water]: CHEBI:15377; formula H2O, charge 0; SMILES O
Reaction SMILES (left to right): [H][C@@]12CCC3=CC(=O)CC[C@]3(C)[C@@]1([H])CC[C@@]1(C)[C@@]2([H])CC[C@]1([H])[C@H](C)CCCC(C)C.S1[Fe]S[Fe+]1.S1[Fe]S[Fe+]1.S1[Fe]S[Fe+]1.S1[Fe]S[Fe+]1.S1[Fe]S[Fe+]1.S1[Fe]S[Fe+]1.O=O.O=O.O=O.[H+].[H+].[H+].[H+].[H+]>>[H][C@@]12CC/C3=C/C(=O)CC[C@]3(C)[C@@]1([H])CC[C@@]1(C)[C@@]2([H])CC[C@]1([H])[C@H](C)CCC[C@H](C)C(=O)[O-].S1[Fe+]S[Fe+]1.S1[Fe+]S[Fe+]1.S1[Fe+]S[Fe+]1.S1[Fe+]S[Fe+]1.S1[Fe+]S[Fe+]1.S1[Fe+]S[Fe+]1.[H]O[H].[H]O[H].[H]O[H].[H]O[H]
Status: approved, chemically balanced.

Enzymes curated in Swiss-Prot (5 proteins, 5 organisms):
- Mycobacterium tuberculosis (strain ATCC 25618 / H37Rv): cyp125 (P9WPP1; experimental; PMID:20545858, PMID:20843794, PMID:19846551)
- Mycobacterium bovis (strain ATCC BAA-935 / AF2122/97): cyp125 (P63710; curator inference; PMID:19846551)
- Mycobacterium tuberculosis (strain CDC 1551 / Oshkosh): cyp125 (P9WPP0; curator inference; PMID:20545858)
- Mycolicibacterium smegmatis (strain ATCC 700084 / mc(2)155) (Mycobacterium smegmatis): cyp125 (A0R4Y3; curator inference; PMID:23489718)
- Rhodococcus jostii (strain RHA1): cyp125 (Q0S7M1; curator inference; PMID:19843222)

Literature: PMID:19843222, PMID:19846551, PMID:20545858

Enzyme classification: EC 1.14.15.29, cholest-4-en-3-one 26-monooxygenase [(25S)-3-oxocholest-4-en-26-oate forming]
Gene Ontology function: GO:0036199 cholest-4-en-3-one 26-monooxygenase activity
Cross-references: MetaCyc RXN-17644; KEGG R11357
Comment: Multi-step reaction: RHEA:31943 + RHEA:51568 + RHEA:51572
Rhea entry RHEA:51564.
